Automatic matches of the figure's words to Homo sapiens gene names (unchecked): PRKACA, PRKACG, PRKAR1B, PRKACB, PRKAR1A, PTGER4, PRKAR2B, CYP19A1, PRKAR2A

Caption: Neurochemical signaling pathway organizing male rat sexual behavior and neuroanatomical correlates. Masculinization of male rat sexual behavior is initiated perinatally when testosterone is converted to estradiol by aromatase in the diencephalon. Estradiol binds to estrogen receptor-α, which increases COX-1 and COX-2 levels twofold in the POA. A subsequent sevenfold increase in PGE2 activates EP2 and EP4 receptors and recruits PKA signaling. PKA activity may induce AMPA/kainate and metabotropic glutamate receptor signaling, which then concurrently initiates dendritic spine formation in the POA. A higher density of excitatory dendritic spines synapses on POA neurons is highly correlated with expression of adult male sexual behavior in individual animals ().
Paper: Prostaglandin E2-Induced Masculinization of Brain and Behavior Requires Protein Kinase A, AMPA/Kainate, and Metabotropic Glutamate Receptor Signaling. Christopher L. Wright, et al. J Neurosci. 2009 Oct 21;29(42):13274-13282. PMC3568388, Figure 7
Pathway figure: Neurochemical signaling pathway organizing male rat sexual behavior and neuroanatomical correlates
